ZNF773 (Homo sapiens): relations recorded in Comparative Toxicogenomics Database

ZNF773 is affected by 17beta-estradiol [PMID 22574217]; 2,3,7,8-tetrachlorodibenzodioxine [PMID 29704546]; CH-223191 [PMID 29704546]; N(alpha)-methyl-L-tryptophan [PMID 31054353]; S-(1,2-dichlorovinyl)-L-cysteine [PMID 33725128]; acrylamide [PMID 32763439]; aflatoxin B1 [PMID 27153756]; aristolochic acid A [PMID 33212167]; atrazine [PMID 22378314]; benzo[a]pyrene [PMID 27901495]; cisplatin [PMID 27594783]; iron dichloride [PMID 35984750]; sodium arsenite [PMID 29301061, 34032870]; sunitinib [PMID 31533062]; tunicamycin [PMID 29453283].